Ankrah2021 - Genome scale metabolic model of Drosophila gut microbe Acetobacter tropicalis (BioModels MODEL2002040004): Anaplerotic Reactions
Organism: Acetobacter tropicalis
1 reaction and 1 gene.

1. Phosphoenolpyruvate carboxykinase (PPCK), EC 4.1.1.49
   ATP + Oxaloacetate -> ADP + CO2 + Phosphoenolpyruvate  (cytoplasm)
   Genes: AtDm6_0122